A KEGG ortholog group

Pathways:
Cholesterol metabolism (map04979)

Diseases:
Myopia (H02041)

This ortholog is alpha-2-macroglobulin receptor-associated protein.
KEGG ortholog K22290
Symbol: LRPAP1

Genes in model organisms:
Homo sapiens (human): LRPAP1
Mus musculus (house mouse): Lrpap1
Drosophila melanogaster (fruit fly): CG8507
Caenorhabditis elegans (nematode): C15C8.4
Rattus norvegicus (rat): Lrpap1
Danio rerio (zebrafish): lrpap1

Cross-references:
GO: 0048019

References:
Strickland DK et al. Primary structure of alpha 2-macroglobulin receptor-associated protein. Human homologue of a Heymann nephritis antigen. J Biol Chem 266:13364-9 (1991) PMID:1712782
